Ximelagatran Action Pathway
Source: PathBank, through Pathway Commons. Organism: Homo sapiens.
These relations were computed from reaction records, so a cited paper may support only one of the underlying steps.

Relations between its molecules:
- Each of F13A1, F13B changes the state of FGA, FGB, FGG.
- vitamin K epoxide is consumed under control of GGCX; VKORC1 [PMID 23928358, 29581108].
- vitamin K epoxide is used to produce phylloquinone.
- Each of GGCX, VKORC1 controls production of phylloquinone.
- Found in complexes with one another: FGA, FGB, FGG [PMID 19296670].
- Found in complexes with one another: F13A1, F13B [PMID 12524220, 14681455, 27363989].
- Found in complexes with one another: F3, F7 [PMID 7662667, 12787023].
- Found in complexes with one another: F8, F9.

Genes (11): F13A1, F13B, F3, F7, F8, F9, FGA, FGB, FGG, GGCX, VKORC1
Small molecules (2): phylloquinone; vitamin K epoxide